Trransfer of a N-acetylglucosaminyl group: reactions of human microbiome metabolites

Source: MiMeDB, the Microbial Metabolites Database

Reactions (main precursor => main product)
Uridine diphosphate-N-acetylglucosamine => Uridine 5'-diphosphate; enzyme: N-acetylglucosaminyltransferase; found in 1 microbe, among them Limosilactobacillus reuteri; source RHEA